Organism: Homo sapiens

Complexes listed under this subunit:
1. Cytochrome c oxidase (complex IV): MT-CO1, [this subunit], MT-CO3, COX5B, COX6A1, COX4I1, COX6B1, COX7C, COX5A, COX6A2, COX6B2, COX4I2 [Compleat; PMID 7851399]
2. Cytochrome c oxidase, mitochondrial: MT-CO1, [this subunit], MT-CO3, COX6C, COX4I1, COX5A, SURF1, COX15, CMC1, COX14, TIMM21, COA1, COX16, COA3 [CORUM; PMID 23260140]
3. Cytochrome c oxidase (EC 1.9.3.1), mitochondrial: [this subunit], COX6C, COX8A, COX5B, COX6A1, COX4I1, COX7A2, COX6B1, COX7C, COX5A, PTGS1, COX7B [Compleat; PMID 12865426]
4. Mitochondrial respiratory chain complex IV: COXFA4, MT-CO1, [this subunit], MT-CO3, COX6C, COX8A, COX5B, COX6A1, COX4I1, COX7A2, COX6B1, COX7C, COX5A, COX7B [ComplexPortal, PDB, SIGNOR; PMID 14755292, 30030361, 30030519; PDB:5z62]

Subunit: MT-CO2